Regulon: CDC28 regulon
Species: Saccharomyces cerevisiae S288C
Database: Gene Ontology annotations (SGD)
Regulator gene: S000000364, cyclin-dependent serine/threonine-protein kinase CDC28

Repressed targets (1):
- YOX1 (S000004489), Yox1p: target of negative regulation of transcription by RNA polymerase II, mutant phenotype, during or as part of mitotic cell cycle, PMID 22056777
